Terpenoid biosynthesis in Medicago truncatula (Barrel medic) (Medicago tribuloides)

Class: Secondary metabolite biosynthesis

Member: Tricyclene synthase TPS4, chloroplastic, gene TPS4, UniProt Q5UB07, EC 4.2.3.105, 4.2.3.106
  (2E)-geranyl diphosphate = tricyclene + diphosphate [RHEA:32687] PMID:19249223
  (2E)-geranyl diphosphate = (E)-beta-ocimene + diphosphate [RHEA:32691] PMID:19249223
  Cofactors: Mg(2+), Mn(2+)
  Location: Plastid, chloroplast stroma
